AMP biosynthesis via de novo pathway in Thermodesulfovibrio yellowstonii (strain ATCC 51303 / DSM 11347 / YP87)

Class: Purine metabolism

Sub-pathway: AMP from IMP
Step 1 of 2: Adenylosuccinate synthetase, gene purA (THEYE_A0938), UniProt B5YKK9, EC 6.3.4.4
  IMP + L-aspartate + GTP = N(6)-(1,2-dicarboxyethyl)-AMP + GDP + phosphate + 2 H(+) [RHEA:15753]
  Cofactors: Mg(2+)
  Location: Cytoplasm
  Function: Plays an important role in the de novo pathway of purine nucleotide biosynthesis. Catalyzes the first committed step in the biosynthesis of AMP from IMP.
  Evidence for the pathway: by sequence model
